Organism: Homo sapiens

Ligands in cell-cell communication lists:
- NODAL (Nodal homolog): listed by CellPhoneDB v5; Signaling by NODAL; ligand-receptor

Receptor: ACVR1B+ACVR2A+TDGF1